Pathway figure: The differences between single pathway-based treesand 16S rRNA-based trees
Paper: Phylophenetic properties of metabolic pathway topologies as revealed by global analysis. Yong Zhang, et al. BMC Bioinformatics. 2006;7:252-252. PMC1483838, F4
Automatic matches of the figure's words to Homo sapiens gene names (unchecked): CILK1, HAL, KRT31, ARHGAP45, DELYQ11, SPINT1, ST14

Caption: The differences between single pathway-based treesand 16S rRNA-based trees. (a) In the 16S rRNA-based tree, two γ-proteobacteria Buchnera aphidicola (Buc) and Escherichia coli (Eco) are clustered together. In the phylophenetic tree based on the topology of the glycolysis/gluconeogenesis (map00010), the obligate intracellular symbiont B. aphidicola (marked with red color) is clustered with the obligate intracellular parasite M. pneumoniae (Mpn), mainly due to the gene loss in the two organisms. (b) In the 16S rRNA-based tree, two archaea Halobacterium sp. NRC-1 (Hal) and Aeropyrum pernix (Ape) are clustered together. In the phylophenetic tree based on the topology of the selenoamino acid metabolism (map00450), Halobacterium (marked with red color) is clustered with actinobacteria Streptomyces coelicolor (Sco), mainly due to the putative horizontal gene transfer of selenocysteine lyase.
